NAD(+) biosynthesis in Exiguobacterium artemiae (strain DSM 17290 / CCUG 55495 / CIP 109462 / JCM 13490 / 255-15) (Exiguobacterium sibiricum)

Class: Cofactor biosynthesis

Sub-pathway: deamido-NAD(+) from nicotinate D-ribonucleotide
Step 1 of 1: Probable nicotinate-nucleotide adenylyltransferase, gene nadD (Exig_0767), UniProt B1YKR5, EC 2.7.7.18
  nicotinate beta-D-ribonucleotide + ATP + H(+) = deamido-NAD(+) + diphosphate [RHEA:22860]
  Evidence for the pathway: by sequence model

Sub-pathway: NAD(+) from deamido-NAD(+) (ammonia route)
Step 1 of 1: NH(3)-dependent NAD(+) synthetase, gene nadE (Exig_2023), UniProt B1YJ94, EC 6.3.1.5
  deamido-NAD(+) + NH4(+) + ATP = AMP + diphosphate + NAD(+) + H(+) [RHEA:21188]
  Function: Catalyzes the ATP-dependent amidation of deamido-NAD to form NAD. Uses ammonia as a nitrogen source.
  Evidence for the pathway: by sequence model

Sub-pathway: quinolinate from L-kynurenine
Step 2 of 3: Kynureninase, gene kynU (Exig_0182), UniProt B1YHD6, EC 3.7.1.3
  L-kynurenine + H2O = anthranilate + L-alanine + H(+) [RHEA:16813]
  3-hydroxy-L-kynurenine + H2O = 3-hydroxyanthranilate + L-alanine + H(+) [RHEA:25143]
  Cofactors: pyridoxal 5'-phosphate
  Evidence for the pathway: by sequence model
